Organism: Borreliella burgdorferi (strain ATCC 35210 / DSM 4680 / CIP 102532 / B31) (Borrelia burgdorferi)

Member: Elongation factor P, gene efp (BB_0214), UniProt O51232
  Location: Cytoplasm
  Function: Involved in peptide bond synthesis. Stimulates efficient translation and peptide-bond synthesis on native or reconstituted 70S ribosomes in vitro. Probably functions indirectly by altering the affinity of the ribosome for aminoacyl-tRNA, thus increasing their reactivity as acceptors for peptidyl transferase (By similarity).

Pathway: polypeptide chain elongation (protein biosynthesis) in Borreliella burgdorferi (strain ATCC 35210 / DSM 4680 / CIP 102532 / B31) (Borrelia burgdorferi).
